ST6GALNAC6 (Homo sapiens): relations recorded in KEGG
Pathway Commons derived these pairs by rule from the database's reactions. Any PMIDs belong to those reactions, and may not test the pair.

ST6GALNAC6 catalyses a step that follows the step catalysed by ADPRM; ENTPD3.